NOTCH1: pathway-derived functional interactions
Reactome functional interaction network. Organism: Homo sapiens.

- NOTCH1 acts on [activation, same complex, same reaction, shared input] CTNNB1.
- NOTCH1 acts on [activation, same complex, shared input] HES7.
- NOTCH1 acts on [activation] APC, AXIN1.
- NOTCH1 acts on [catalysis, same complex, shared input] RPS27A, UBA52, UBB, UBC.
- NOTCH1 acts on [catalysis] HES4, HES5, HEYL.
- NOTCH1 acts on and is inhibited (-) by [activation, catalysis, inhibition, shared input] NCOR2.
- NOTCH1 acts on and is inhibited (-) by [activation, inhibition, shared input] CTBP1, HDAC1, HES1, KDM1A, NCOR1, RBBP8, SPEN.
- NOTCH1 acts on and is inhibited (-) by [activation, inhibition] ENO1, MYCBP, TWIST1.
- NOTCH1 acts on and is inhibited (-) by [catalysis, inhibition, same complex, same reaction, shared input] RBPJ.
- NOTCH1 acts on and is inhibited (-) by [catalysis, inhibition] CIR1.
- NOTCH1 inhibits (-) [inhibition] FOS, JUN.
- NOTCH1 inhibits (-) and is acted on by [activation, inhibition] MAPK1, MAPK3, NKD1.
- NOTCH1 is acted on by [activation, catalysis] ADAM10, APH1A, APH1B, FURIN, NCSTN, PSEN1, PSEN2, PSENEN.
- NOTCH1 is acted on by [activation, same complex, shared input] ITCH.
- NOTCH1 is acted on by [activation] ATP2A1, ATP2A2, ATP2A3, DNM1, EPS15, RAB6A.
- NOTCH1 is acted on by [catalysis] ADAM17, B4GALT1, F3, LFNG, MIB1, POFUT1, POGLUT1.
- NOTCH1 is functionally linked, without direction, to [activation, inhibition, same complex, shared input] NUMB.
- NOTCH1 is functionally linked, without direction, to [same complex, same reaction, shared input] CREBBP, LEF1, MAML1, MAML2, MAML3, MSGN1, NOTCH3, TBX6.
- NOTCH1 is functionally linked, without direction, to [same complex, shared input] ARRB1, ARRB2, CCNC, CDK8, CNTN1, CNTN6, CUL1, DLK1, DLL1, DLL4, DNER, DTX1, DVL1, EP300, FBXW7, HIF1A, JAG1, JAG2, KAT2B, MFAP2, NBEA, NOTCH2, NOTCH4, RBX1, RUNX3, SKP1, SNW1, YY1.
- NOTCH1 is functionally linked, without direction, to [same reaction] CCND1, E2F1, E2F3, ELF3, FGFR1, GATA3, MYC, PPP2R5D, TBXT, TFDP1, TFDP2, WNT3A.
- NOTCH1 is functionally linked, without direction, to [shared input] HDAC10, HDAC3, HDAC5, HDAC7, HDAC9, HEY1, TBL1X, TBL1XR1.
- NOTCH1 is inhibited by (-) [inhibition, same complex, shared input] DLL3, MFAP5.
- NOTCH1 is inhibited by (-) [inhibition] SEL1L, TMED2.